mifobate
Mus musculus, Comparative Toxicogenomics Database, MeSH C051602

Mifobate results in decreased expression of mRNA:
- Mrc1 (PMID 31678261)

Interactions in context:
- mifobate affects the reaction [Palmitic Acid affects the expression of ARG1 mRNA] (PMID 32905826)
- [mifobate co-treated with Methionine deficiency co-treated with Choline deficiency co-treated with Dietary Fats] affects the expression of ARG1 mRNA (PMID 31678261)
- mifobate affects the reaction [Palmitic Acid affects the expression of IL10 mRNA] (PMID 32905826)
- [mifobate co-treated with Methionine deficiency co-treated with Choline deficiency co-treated with Dietary Fats] results in increased expression of NOS2 mRNA (PMID 31678261)
- mifobate inhibits the reaction [amlexanox inhibits the reaction [Palmitic Acid results in increased expression of NOS2 mRNA]] (PMID 32905826)
